Receptor: Brs3
Organism: Mus musculus
Protein name: Bombesin receptor subtype-3

Ligands in cell-cell communication lists:
- Grp (Gastrin-releasing peptide): listed by Baccin 2020, ConnectomeDB2025, LIANA mouse consensus, OmniPath ligrecextra, Skelly 2018; stimulation; secreted ligand; curators' verdict: not expressed; PMID 11112777, 30840614
- Nmb (Neuromedin-B): listed by Baccin 2020, Cain 2020, CellTalkDB, LIANA mouse consensus, Skelly 2018; secreted ligand; curators' verdict: not expressed; PMID 9920658
- 5530400C23Rik: listed by Cain 2020
- D3Z621: listed by OmniPath ligrecextra; PMID 9920658, 8383682